Outer capsid protein VP4 (UniProt P39034, HMDBP14317); also called Hemagglutinin

Organism: Feline rotavirus frv-1/G3
Specific function: Spike-forming protein that mediates virion attachment to the host epithelial cell receptors and plays a major role in cell penetration, determination of host range restriction and virulence. Rotavirus attachment and entry into the host cell probably involves multiple sequential contacts between the outer capsid proteins VP4 and VP7, and the cell receptors. It is subsequently lost, together with VP7, following virus entry into the host cell. Following entry into the host cell, low intracellular or intravesicular Ca(2+) concentration probably causes the calcium-stabilized VP7 trimers to dissociate from the virion. This step is probably necessary for the membrane-disrupting entry step and the release of VP4, which is locked onto the virion by VP7. During the virus exit from the host cell, VP4 seems to be required to target the newly formed virions to the host cell lipid rafts.Forms the spike 'foot' and 'body' and acts as a membrane permeabilization protein that mediates release of viral particles from endosomal compartments into the cytoplasm. During entry, the part of VP5* that protrudes from the virus folds back on itself and reorganizes from a local dimer to a trimer. This reorganization may be linked to membrane penetration by exposing VP5* hydrophobic region. In integrin-dependent strains, VP5* targets the integrin heterodimer ITGA2/ITGB1 for cell attachment.Forms the head of the spikes and mediates the recognition of specific host cell surface glycans. It is the viral hemagglutinin and an important target of neutralizing antibodies. In sialic acid-dependent strains, VP8* binds to host cell sialic acid, most probably a ganglioside, providing the initial contact. In some other strains, VP8* mediates the attachment to histo-blood group antigens (HBGAs) for viral entry.
Domains: Rota_VP4_MID (PF17477), VP4_helical (PF17478)

Gene Ontology
Biological process: virion attachment to host cell; permeabilization of host organelle membrane involved in viral entry into host cell; viral entry via permeabilization of inner membrane
Cellular component: host cytoskeleton; host cell rough endoplasmic reticulum; host cell endoplasmic reticulum-Golgi intermediate compartment; viral outer capsid; host cell plasma membrane; membrane

References
PMID 1322955